Recent advances in microbial 3-methyl-1-butanol production
Recent advances in microbial 3-methyl-1-butanol production. Sasha Yogiswara, et al. Front Microbiol. 2026 Feb 23;16(NA). PMC12967937, F2

3-Methyl-1-butanol biosynthesis through the mevalonate and isovaleryl-CoA pathways in bacteria
